atp1b1a (ZFIN:ZDB-GENE-001127-3)
Organism: Danio rerio
Type: Gene Ontology causal activity model

Annotated activities:
- atp1b1a acts causally upstream of or within regulation of cardiac muscle cell action potential [PMID 24952909]
- atp1b1a acts causally upstream of or within establishment or maintenance of epithelial cell apical/basal polarity [PMID 27240166]
- atp1b1a acts causally upstream of or within skin epidermis development [PMID 27240166]
- atp1b1a acts causally upstream of or within regulation of epidermis development [PMID 18351656]